Automatic matches of the figure's words to Homo sapiens gene names (unchecked): SUCO, REM1, H1-2, ALDH3A2, PRDX2, STATH, SGCD, NMT1

Caption: The biosynthesis pathway of MIAs in G. elegans (solid arrows represent known synthetic pathways and the dashed arrows represent speculative pathways). GES: Geraniol synthase; G8H: Geraniol 8-hydroxylase; 8-HGO: 8-hydroxygeraniol dehydrogenase; ISY: (S)-8-oxocitronellyl enol synthase; NEPSI: (+)-cis,trans-nepetalactol synthase; 7-DLS: 7-deoxyloganetic acid synthase; 7-DLGT: 7-deoxyloganetic acid glucosyltransferase; 7-DLH: 7-deoxyloganate 7-hydroxylase; LAMT: Loganate methyltransferase; SLS: Secologanin synthase; AS: Anthranilate synthase; AnPRT: Anthranilate phosphoribosyltransferase; PRAI: Phosphoribosylanthranilate isomerase; IGPS: Indole-3-glycerol phosphate synthase; TSA: Tryptophan synthase alpha chain; TSB: Tryptophan synthase beta chain; TDC: L-tryptophan decarboxylase; STR: Strictosidine synthase; SGD: Strictosidine-β-D- glucosidase; CYP450: Cytochrome P450 enzymes; NMT: N-methyltransferase
Paper: Reference Genes Screening and Gene Expression Patterns Analysis Involved in Gelsenicine Biosynthesis under Different Hormone Treatments in Gelsemium elegans. Yao Zhang, et al. Int J Mol Sci. 2023 Nov;24(21). PMC10648913, F1
Pathway figure: Biosynthesis pathway of MIAs in G
